N-acetylhexosamine 1-kinase
Rhea reaction RHEA:25428

Enzyme classification: EC 2.7.1.162, N-acetylhexosamine 1-kinase
Equation: N-acetyl-D-hexosamine + ATP = N-acetyl-alpha-D-hexosamine 1-phosphate + ADP + H(+)
Left side:
- N-acetyl-D-hexosamine: CHEBI:21601; formula C8H15NO6, charge 0; SMILES CC(=O)NC1C(O)O[C@H](CO)C(O)C1O
- ATP [ATP(4−)]: CHEBI:30616; formula C10H12N5O13P3, charge -4; SMILES Nc1ncnc2c1ncn2[C@@H]1O[C@H](COP(=O)([O-])OP(=O)([O-])OP(=O)([O-])[O-])[C@@H](O)[C@H]1O
Right side:
- N-acetyl-alpha-D-hexosamine 1-phosphate [N-acetyl-α-D-hexosamine 1-phosphate(2−)]: CHEBI:138007; formula C8H14NO9P, charge -2; SMILES CC(=O)NC1C(O)C(O)[C@@H](CO)O[C@@H]1OP(=O)([O-])[O-]
- ADP [ADP(3−)]: CHEBI:456216; formula C10H12N5O10P2, charge -3; SMILES Nc1ncnc2c1ncn2[C@@H]1O[C@H](COP(=O)([O-])OP(=O)([O-])[O-])[C@@H](O)[C@H]1O
- H(+) [hydron]: CHEBI:15378; formula H, charge 1; SMILES [H+]
Reaction SMILES (left to right): CC(=O)NC1C(O)O[C@H](CO)C(O)C1O.NC1=NC=NC2=C1N=CN2[C@@H]1O[C@H](COP(=O)([O-])OP(=O)([O-])OP(=O)([O-])[O-])[C@@H](O)[C@H]1O>>CC(=O)NC1C(O)C(O)[C@@H](CO)O[C@@H]1OP(=O)([O-])[O-].NC1=NC=NC2=C1N=CN2[C@@H]1O[C@H](COP(=O)([O-])OP(=O)([O-])[O-])[C@@H](O)[C@H]1O.[H+]
Status: approved, chemically balanced.
Cross-references: KEGG R08962; MetaCyc RXN-9297
General form of 1 reaction(s):
- N-acetyl-D-glucosamine + ATP = N-acetyl-alpha-D-glucosamine 1-phosphate + ADP + H(+) (RHEA:53724)

Enzymes curated in Swiss-Prot (1 proteins, 1 organisms):
- Bifidobacterium longum subsp. longum (strain ATCC 15707 / DSM 20219 / JCM 1217 / NCTC 11818 / E194b): nahK, N-acetylhexosamine 1-kinase (E8MF12; experimental; PMID:17720833, PMID:19436918, PMID:19683921)

Literature: PMID:19683921, PMID:19436918, PMID:17720833
